Pelo (MGI:MGI:2145154)
GO-CAM causal activity model. Organism: Mus musculus.

Annotated activities:
- Pelo acts causally upstream of or within positive regulation of BMP signaling pathway [PMID 24835669]
- Pelo acts causally upstream of or within chromosome organization [PMID 12556505]
- Pelo acts causally upstream of or within stem cell population maintenance (occurs in extraembryonic endoderm) [PMID 24835669]
- Pelo acts causally upstream of or within mesenchymal to epithelial transition [PMID 24835669]
- Pelo acts causally upstream of or within inner cell mass cell proliferation [PMID 12556505]
- Pelo acts causally upstream of or within endoderm development (occurs in extraembryonic endoderm) [PMID 24835669]
- Pelo has protein binding; input Gtpbp2 [PMID 25061210]
Other statements:
- Pelo (located in cytoplasm) [PMID 24835669]